Type: protein
Organism: Human herpesvirus 4 strain B95-8

Targets:
1. [this protein] ([this protein], Human herpesvirus 4 strain B95-8) down-regulates the activity of IKBKG by deubiquitination. PMID 24586164
2. [this protein] ([this protein], Human herpesvirus 4 strain B95-8) down-regulates the activity of NFKBIA by deubiquitination. PMID 24586164
3. [this protein] ([this protein], Human herpesvirus 4 strain B95-8) down-regulates the activity of TRAF6 by deubiquitination. PMID 23365429

Regulator: BPLF1
Identifier: P03186
Protein name: Large tegument protein deneddylase